Ortholog: blue light- and temperature-responsive anti-repressor
KEGG ortholog K21973
Symbol: bluF

Functional classification
- KEGG Orthology (KO) > Not Included in Pathway or Brite > Unclassified: signaling and cellular processes > Signaling proteins

Genes in model organisms
- Escherichia coli K-12 MG1655: bluF

Cross-references
- COG: COG2200
- GO: 0009882

References
- Tschowri N et al. The BLUF-EAL protein YcgF acts as a direct anti-repressor in a blue-light response of Escherichia coli. Genes Dev 23:522-34 (2009) doi:10.1101/gad.499409
